PELI2: pathway-derived functional interactions
Reactome functional interaction network. Organism: Homo sapiens.

PELI2 acts on [catalysis, same complex, shared input] UBE2N, UBE2V1.
PELI2 is functionally linked, without direction, to [same complex, shared input] IRAK1, IRAK4, TRAF6.